Vmt, N-methyltransferase (MITE MITE0000039; uniprot UPI0001F73423, genpept AEI58876.1)

Organism: Amycolatopsis orientalis HCCB10007 (ATCC43491)
Cluster: vancomycin (MIBiG BGC0000455)

Reaction 1: methylation. Methylates the N-terminus of the vancomycin backbone. Substrate specificity not known in detail. SMARTS has been designed to be not too unspecific by accident. True substrate specificity might be broader than assumed here.
  CC(C)C[C@@H](N)C(=O)N[C@H]1C(=O)N[C@@H](CC(N)=O)C(=O)N[C@H]2C(=O)N[C@H]3C(=O)N[C@H](C(=O)N[C@H](C(=O)O)c4cc(O)cc(O)c4-c4cc3ccc4O)[C@@H](O)c3ccc(c(Cl)c3)Oc3cc2cc(c3O[C@H]2O[C@H](CO)[C@@H](O)[C@H](O)[C@H]2O[C@H]2C[C@](C)(N)[C@H](O)[C@H](C)O2)Oc2ccc(cc2Cl)[C@@H]1O => CN[C@H](CC(C)C)C(=O)N[C@H]1C(=O)N[C@@H](CC(N)=O)C(=O)N[C@H]2C(=O)N[C@H]3C(=O)N[C@H](C(=O)N[C@H](C(=O)O)c4cc(O)cc(O)c4-c4cc3ccc4O)[C@@H](O)c3ccc(c(Cl)c3)Oc3cc2cc(c3O[C@H]2O[C@H](CO)[C@@H](O)[C@H](O)[C@H]2O[C@H]2C[C@](C)(N)[C@H](O)[C@H](C)O2)Oc2ccc(cc2Cl)[C@@H]1O (Reaction from demethyl-vancomycin to vancomycin.)
  reaction SMARTS: [#7:1]/[#6@:2](-[#6:97]-[#6:98](-[#6:100])-[#6:99])-[#6:3](=[#8:96])-[#7:4]\[#6@:5]1-[#6:94](=[#8:95])-[#7:93]-[#6@@:88](\[#6:89]-[#6:90](-[#7:92])=[#8:91])-[#6:86](=[#8:87])-[#7:85]-[#6@:44]2-[#6:45](=[#8:84])-[#7:46]/[#6@:47]3-[#6:82](=[#8:83])-[#7:81]-[#6@@:70](-[#6@@:71](/[#8:80])-[#6:72]4:[#6:79]:[#6:77](-[Cl:78]):[#6:75](-[#8:76]-[#6:40]5:[#6:41]:[#6:42]/2:[#6:43]:[#6:16](:[#6:17]:5-[#8:18]\[#6@:19]2-[#8:39]-[#6@:36](/[#6:37]-[#8:38])-[#6@@:34](\[#8:35])-[#6@:32](/[#8:33])-[#6@:20]-2\[#8:21]\[#6@:22]2-[#6:31]-[#6@:28](-[#6:30])(/[#7:29])-[#6@:26](/[#8:27])-[#6@:24](/[#6:25])-[#8:23]-2)-[#8:15]-[#6:12]2:[#6:13]:[#6:14]:[#6:8](:[#6:9]:[#6:10]:2-[Cl:11])-[#6@@:6]-1/[#8:7]):[#6:74]:[#6:73]:4)/[#6:68](=[#8:69])-[#7:67]-[#6@:63](/[#6:64](=[#8:66])-[#8:65])-[#6:56]1:[#6:57]:[#6:58](-[#8:62]):[#6:59]:[#6:60](-[#8:61]):[#6:55]:1-[#6:53]1:[#6:54]:[#6:48]-3:[#6:49]:[#6:50]:[#6:51]:1-[#8:52]>>[#7:1](/[#6@@:2](-[#6:3](-[#7:4]\[#6@@:5]1-[#6@@:6](/[#8:7])-[#6:8]2:[#6:9]:[#6:10](-[Cl:11]):[#6:12](:[#6:13]:[#6:14]:2)-[#8:15]-[#6:16]2:[#6:17](-[#8:18]\[#6@@:19]3-[#6@:20](\[#8:21]\[#6@@:22]4-[#8:23]-[#6@@:24](/[#6:25])-[#6@@:26](/[#8:27])-[#6@:28](-[#7:29])(\[#6:30])-[#6:31]-4)-[#6@@:32](/[#8:33])-[#6@:34](\[#8:35])-[#6@@:36](/[#6:37]-[#8:38])-[#8:39]-3):[#6:40]3:[#6:41]:[#6:42](:[#6:43]:2)-[#6@:44](-[#6:45](-[#7:46]\[#6@@:47]2-[#6:48]4:[#6:49]:[#6:50]:[#6:51](-[#8:52]):[#6:53](:[#6:54]:4)-[#6:55]4:[#6:56](:[#6:57]:[#6:58](:[#6:59]:[#6:60]:4-[#8:61])-[#8:62])-[#6@@:63](\[#6:64](-[#8:65])=[#8:66])-[#7:67]-[#6:68](=[#8:69])-[#6@:70](-[#6@:71](-[#6:72]4:[#6:73]:[#6:74]:[#6:75](-[#8:76]-3):[#6:77](-[Cl:78]):[#6:79]:4)\[#8:80])\[#7:81]-[#6:82]-2=[#8:83])=[#8:84])\[#7:85]-[#6:86](=[#8:87])-[#6@:88](\[#6:89]-[#6:90](=[#8:91])-[#7:92])-[#7:93]-[#6:94]-1=[#8:95])=[#8:96])-[#6:97]-[#6:98](-[#6:100])-[#6:99])-[#6]
  evidence: In vitro assay; doi:10.1186/1471-2164-15-363
Reaction 2: methylation. Substrate specificity not known in detail. SMARTS has been designed to be not too unspecific by accident. True substrate specificity might be broader than assumed here.
  CC(C)C[C@@H](N)C(=O)N[C@H]1C(=O)N[C@@H](CC(N)=O)C(=O)N[C@H]2C(=O)N[C@H]3C(=O)N[C@H](C(=O)N[C@H](C(=O)O)c4cc(O)cc(O)c4-c4cc3ccc4O)[C@@H](O)c3ccc(c(Cl)c3)Oc3cc2cc(c3O[C@H]2O[C@H](CO)[C@@H](O)[C@H](O)[C@H]2O[C@H]2C[C@](C)(N)[C@H](O)[C@H](C)O2)Oc2ccc(cc2Cl)[C@@H]1O => CC(C)C[C@H](C(=O)N[C@H]1C(=O)N[C@@H](CC(N)=O)C(=O)N[C@H]2C(=O)N[C@H]3C(=O)N[C@H](C(=O)N[C@H](C(=O)O)c4cc(O)cc(O)c4-c4cc3ccc4O)[C@@H](O)c3ccc(c(Cl)c3)Oc3cc2cc(c3O[C@H]2O[C@H](CO)[C@@H](O)[C@H](O)[C@H]2O[C@H]2C[C@](C)(N)[C@H](O)[C@H](C)O2)Oc2ccc(cc2Cl)[C@@H]1O)N(C)C (Reaction from demethyl-vancomycin to dimethyl-vancomycin. Vancomycin is usually only monomethylated.)
  reaction SMARTS: [#7:1]/[#6@:2](-[#6:97]-[#6:98](-[#6:100])-[#6:99])-[#6:3](=[#8:96])-[#7:4]\[#6@:5]1-[#6:94](=[#8:95])-[#7:93]-[#6@@:88](\[#6:89]-[#6:90](-[#7:92])=[#8:91])-[#6:86](=[#8:87])-[#7:85]-[#6@:44]2-[#6:45](=[#8:84])-[#7:46]/[#6@:47]3-[#6:82](=[#8:83])-[#7:81]-[#6@@:70](-[#6@@:71](/[#8:80])-[#6:72]4:[#6:79]:[#6:77](-[Cl:78]):[#6:75](-[#8:76]-[#6:40]5:[#6:41]:[#6:42]/2:[#6:43]:[#6:16](:[#6:17]:5-[#8:18]\[#6@:19]2-[#8:39]-[#6@:36](/[#6:37]-[#8:38])-[#6@@:34](\[#8:35])-[#6@:32](/[#8:33])-[#6@:20]-2\[#8:21]\[#6@:22]2-[#6:31]-[#6@:28](-[#6:30])(/[#7:29])-[#6@:26](/[#8:27])-[#6@:24](/[#6:25])-[#8:23]-2)-[#8:15]-[#6:12]2:[#6:13]:[#6:14]:[#6:8](:[#6:9]:[#6:10]:2-[Cl:11])-[#6@@:6]-1/[#8:7]):[#6:74]:[#6:73]:4)/[#6:68](=[#8:69])-[#7:67]-[#6@:63](/[#6:64](=[#8:66])-[#8:65])-[#6:56]1:[#6:57]:[#6:58](-[#8:62]):[#6:59]:[#6:60](-[#8:61]):[#6:55]:1-[#6:53]1:[#6:54]:[#6:48]-3:[#6:49]:[#6:50]:[#6:51]:1-[#8:52]>>[#7:1](-[#6])(/[#6@@:2](-[#6:3](-[#7:4]\[#6@@:5]1-[#6@@:6](/[#8:7])-[#6:8]2:[#6:9]:[#6:10](-[Cl:11]):[#6:12](:[#6:13]:[#6:14]:2)-[#8:15]-[#6:16]2:[#6:17](-[#8:18]\[#6@@:19]3-[#6@:20](\[#8:21]\[#6@@:22]4-[#8:23]-[#6@@:24](/[#6:25])-[#6@@:26](/[#8:27])-[#6@:28](-[#7:29])(\[#6:30])-[#6:31]-4)-[#6@@:32](/[#8:33])-[#6@:34](\[#8:35])-[#6@@:36](/[#6:37]-[#8:38])-[#8:39]-3):[#6:40]3:[#6:41]:[#6:42](:[#6:43]:2)-[#6@:44](-[#6:45](-[#7:46]\[#6@@:47]2-[#6:48]4:[#6:49]:[#6:50]:[#6:51](-[#8:52]):[#6:53](:[#6:54]:4)-[#6:55]4:[#6:56](:[#6:57]:[#6:58](:[#6:59]:[#6:60]:4-[#8:61])-[#8:62])-[#6@@:63](\[#6:64](-[#8:65])=[#8:66])-[#7:67]-[#6:68](=[#8:69])-[#6@:70](-[#6@:71](-[#6:72]4:[#6:73]:[#6:74]:[#6:75](-[#8:76]-3):[#6:77](-[Cl:78]):[#6:79]:4)\[#8:80])\[#7:81]-[#6:82]-2=[#8:83])=[#8:84])\[#7:85]-[#6:86](=[#8:87])-[#6@:88](\[#6:89]-[#6:90](=[#8:91])-[#7:92])-[#7:93]-[#6:94]-1=[#8:95])=[#8:96])-[#6:97]-[#6:98](-[#6:100])-[#6:99])-[#6]
  evidence: In vitro assay; doi:10.1186/1471-2164-15-363

References: doi:10.1186/1471-2164-15-363